Glyoxylate cycle in Mycobacterium leprae (strain TN)

Class: Carbohydrate metabolism

Sub-pathway: (S)-malate from isocitrate
Step 1 of 2: Isocitrate lyase, gene aceA (ML1985), UniProt P46831, EC 4.1.3.1
  D-threo-isocitrate = glyoxylate + succinate [RHEA:13245]
  Cofactors: Mg(2+)
  Function: Involved in the persistence and virulence of Mycobacterium. Catalyzes the reversible formation of succinate and glyoxylate from isocitrate, a key step of the glyoxylate cycle, which operates as an anaplerotic route for replenishing the tricarboxylic acid cycle during growth on fatty acid substrates.
  Evidence for the pathway: by similarity
Step 2 of 2: Malate synthase G, gene glcB (ML2069), UniProt O32913, EC 2.3.3.9
  glyoxylate + acetyl-CoA + H2O = (S)-malate + CoA + H(+) [RHEA:18181]
  Cofactors: Mg(2+)
  Location: Cytoplasm
  Function: Involved in the glycolate utilization. Catalyzes the condensation and subsequent hydrolysis of acetyl-coenzyme A (acetyl-CoA) and glyoxylate to form malate and CoA.
  Evidence for the pathway: by sequence model
